# SHE1

Organism: Saccharomyces cerevisiae S288C
Source: Gene Ontology annotations (SGD)

Repressed targets (1):
- DYN1 (S000001762), dynein heavy chain: target of cytoskeletal motor inhibitor activity, direct assay, PMID 23142046

Regulator gene: S000000127, She1p
